Organism: Alteromonadales
Source: RegPrecise 3
Regulator type: Transcription factor
Regulation mode: repressor
Genomes: Pseudoalteromonas tunicata D2 (7 genes); Alteromonadales bacterium TW-7 (7 genes); Colwellia psychrerythraea 34H (7 genes); Idiomarina loihiensis L2TR (4 genes); Idiomarina baltica OS145 (4 genes); Pseudoalteromonas haloplanktis TAC125 (12 genes); Glaciecola sp. HTCC2999 (8 genes); Alteromonas macleodii 'Deep ecotype' (4 genes); Pseudoalteromonas atlantica T6c (4 genes)
Most common sites: ATTGGTTTTACCAAT, ATTGGTCTTACCAAT, TTTGGTATGACCAAT, AATGGTATTACCAAT, AGTGGTCTGACCATT, CTTGGTATGACCAAT

Regulated gene orthologs, most conserved first:
- pdhR (Pyruvate dehydrogenase complex repressor): 9 of 9 genomes (PTD2_08454, ATW7_12388, CPS_4809, IL0457, OS145_05110, PSHAa0390, GHTCC_010100002754, MADE_03226, Patl_3349)
- aceE (Pyruvate dehydrogenase E1 component (EC 1.2.4.1)): 9 of 9 genomes (PTD2_08459, ATW7_12383, CPS_4808, IL0458, OS145_05105, PSHAa0391, GHTCC_010100002759, MADE_03225, Patl_3350)
- aceF (Dihydrolipoamide acetyltransferase component of pyruvate dehydrogenase complex (EC 2.3.1.12)): 9 of 9 genomes (PTD2_08464, ATW7_12378, CPS_4806, IL0459, OS145_05100, PSHAa0392, GHTCC_010100002764, MADE_03224, Patl_3351)
- lpdA (Dihydrolipoamide dehydrogenase of pyruvate dehydrogenase complex (EC 1.8.1.4)): 9 of 9 genomes (PTD2_08469, ATW7_12373, CPS_4805, IL0460, OS145_05095, PSHAa0393, GHTCC_010100002774, MADE_03223, Patl_3352)
- oadA (Oxaloacetate decarboxylase alpha chain (EC 4.1.1.3)): 5 of 9 genomes (PTD2_14637, ATW7_11631, CPS_1049, PSHAa0539, GHTCC_010100009305)
- oadB (Oxaloacetate decarboxylase beta chain (EC 4.1.1.3)): 5 of 9 genomes (PTD2_14642, ATW7_11626, CPS_1050, PSHAa0540, GHTCC_010100009310)
- oadG (Oxaloacetate decarboxylase gamma chain (EC 4.1.1.3)): 4 of 9 genomes (PTD2_14632, ATW7_11636, PSHAa0538, GHTCC_010100009300)
- cyoA (Cytochrome O ubiquinol oxidase subunit II (EC 1.10.3.-)): 1 of 9 genomes (PSHAa2231)
- cyoB (Cytochrome O ubiquinol oxidase subunit I (EC 1.10.3.-)): 1 of 9 genomes (PSHAa2230)
- cyoC (Cytochrome O ubiquinol oxidase subunit III (EC 1.10.3.-)): 1 of 9 genomes (PSHAa2229)
- cyoD (Cytochrome O ubiquinol oxidase subunit IV (EC 1.10.3.-)): 1 of 9 genomes (PSHAa2228)
- cyoE (Heme O synthase, protoheme IX farnesyltransferase (EC 2.5.1.-) COX10-CtaB): 1 of 9 genomes (PSHAa2227)

Regulog: PdhR - Alteromonadales
Biological process: Pyruvate metabolism
Effector: Pyruvate
Regulator family: GntR/Others
